EC 3.5.1.10: formyltetrahydrofolate deformylase

Reaction catalysed:
- (6R)-10-formyltetrahydrofolate + H2O = (6S)-5,6,7,8-tetrahydrofolate + formate + H(+)
Other names: Formyl-FH(4) hydrolase; Formyltetrahydrofolate hydrolase
Class: Hydrolases (EC 3.-.-.-) > Acting on carbon-nitrogen bonds, other than peptide bonds (EC 3.5.-.-) > In linear amides (EC 3.5.1.-)
Rhea reactions: (6R)-10-formyltetrahydrofolate + H2O = (6S)-5,6,7,8-tetrahydrofolate + formate + H(+) (RHEA:19833)
Pathways recorded on its proteins:
- Purine metabolism; IMP biosynthesis via de novo pathway; formate from 10-formyl-5,6,7,8-tetrahydrofolate (10)

Swiss-Prot proteins (12 in 11 organisms):
- Arabidopsis thaliana (Mouse-ear cress): PURU1 (Q93YQ3), PURU2 (F4JP46)
- Bacillus subtilis (strain 168): purU (O34990)
- Corynebacterium sp. (strain P-1): purU (Q46339)
- Escherichia coli (strain K12): purU (P37051)
- Escherichia coli O6:H1 (strain CFT073 / ATCC 700928 / UPEC): purU (P0A440)
- Haemophilus influenzae (strain ATCC 51907 / DSM 11121 / KW20 / Rd): purU (Q03432)
- Mycobacterium bovis (strain ATCC BAA-935 / AF2122/97): purU (P0A5T7)
- Mycobacterium tuberculosis (strain ATCC 25618 / H37Rv): purU (P9WHM3)
- Mycobacterium tuberculosis (strain CDC 1551 / Oshkosh): purU (P9WHM2)
- Shigella flexneri: purU (P0A441)
- Synechocystis sp. (strain ATCC 27184 / PCC 6803 / Kazusa): purU (Q55135)
